iLB1027_lipid: Nitrogen metabolism
Organism: Phaeodactylum tricornutum CCAP 1055/1
7 reactions and 8 genes.

reaction | equation | compartment | EC | gene rule | PMID
NITR: Nitrate reductase (NADH) | H+ + NADH + Nitrate → H2O + NAD+ + Nitrite | cytosol | 1.7.1.2, 1.7.1.1 | PHATRDRAFT_54983 | -
NTRIRfx: Nitrite reductase (ferredoxin) | 6 Reduced ferredoxin + 8 H+ + Nitrite → 6 Oxidized ferredoxin + 2 H2O + Ammonium | cytosol | - | PHATRDRAFT_12902 | -
FORAMD | Formamide + H2O → Formate + Ammonium | cytosol | 3.5.1.49 | PHATRDRAFT_54476 or PHATRDRAFT_45451 | -
UREASE_m: Urease, mitochondria | H2O + 2 H+ + Urea → CO2 + 2 Ammonium | mitochondria | - | PHATRDRAFT_29702 | -
NTRIR_h: Nitrite reductase (NADPH), chloroplast | 5 H+ + 3 NADPH + Nitrite → 2 H2O + 3 NADP+ + Ammonium | chloroplast | - | Phatr3_EG02286 | -
CYNTL_m: Cyanate lyase, mitochondria | Cyanate + 3 H+ + Bicarbonate → 2 CO2 + Ammonium | mitochondria | - | PHATRDRAFT_17187 [Phatr3_EG02451] | -
GLUDym: Glutamate dehydrogenase (NADP), mitochondrial | L-Glutamate + H2O + NADP+ ⇌ 2-Oxoglutarate + H+ + NADPH + Ammonium | mitochondria | 1.4.1.13, 1.4.1.3, 1.4.1.4 | PHATRDRAFT_50971 | -